OptFlux repository model iCyn731: L-valine degradation I
Organism: an organism that the file does not name
1 reaction and 1 gene.
The model file names no subsystems; reactions are grouped by the subsystem or pathway that their identifiers have in BiGG, VMH, KEGG or MetaCyc, so a group may be only a fragment of its pathway.

1. 2-Methylpropanoyl-CoA:(acceptor) 2,3-oxidoreductase, EC 1.3.99.3
   FADH2 + Methacrylyl-CoA -> FAD + Isobutyryl-CoA  (cytosol)
   Genes: Cyan7425_1173